ZNF556: pathway-derived functional interactions
Reactome functional interaction network. Organism: Homo sapiens.

- ZNF556 is acted on by [expression control] NFYB, SP1.